Organism: Homo sapiens
Source: PhosphoSitePlus regulatory sites

Modified sites with a known effect (2):
- S4 phosphorylation: ____MATsPQKSPSV | function: molecular association, regulation; enzymatic activity, induced | process: cell motility, induced; cell adhesion, induced | protein binding: ARHGEF7 (induced); PAK1 (induced) | note: Matrix degradation, Src and MMP2 activity | PMID 15353548; 22955285
- S8 phosphorylation: MATSPQKsPSVPKSP | function: molecular association, regulation; enzymatic activity, induced | process: cell motility, induced; cell adhesion, induced | protein binding: ARHGEF7 (induced); PAK1 (induced) | note: Matrix degradation, Src and MMP2 activity | PMID 15353548; 22955285

Protein: PARVA (parvin alpha)
Protein type: Adaptor/scaffold; Motility/polarity/chemotaxis
UniProt: Q9NVD7
